Automatic matches of the figure's words to Homo sapiens gene names (unchecked): CTCF, SMAD3, SMAD2, SMAD4

Caption: TGF‐β/SMAD/CTCF signaling pathway. The flow chart demonstrates roles of the TGF‐β/β2SP/Smad3/CTCF signaling pathway in liver stem cell homeostasis and response to alcohol‐induced injury and inflammation.
Paper: Transforming growth factor‐β in liver cancer stem cells and regeneration. Shuyun Rao, et al. Hepatol Commun. 2017 Aug;1(6):477-493. PMC5678904, F3
Pathway figure: TGF‐B/SMAD/CTCF signaling pathway
